# DL-Cycloserine
KEGG compound C06682

Properties
- Formula: C3H6N2O2
- Exact mass: 102.0429
- Mol weight: 102.0919

Classification
- Compounds with biological roles > Antibiotics > Others > Amino acid derivatives

Cross-references
- CAS: 68-39-3
- PubChem: 8907
- ChEBI: 23503 27792
- 3DMET: B05223
- NIKKAJI: J215.238J
